Organisms with evidence: Ammi majus
Source: MetaCyc

Reactions in order:
1. demethylsuberosin + oxygen + a reduced [NADPH-hemoprotein reductase] => (+)-marmesin + an oxidized [NADPH-hemoprotein reductase] + H2O (EC 1.14.14.66)
   enzyme: marmesin synthase, gene not recorded; inhibited by carbon monoxide, ancymidol, tetcyclacis, ketoconazole
   follows step 5
2. (+)-marmesin + a reduced [NADPH-hemoprotein reductase] + oxygen => psoralen + an oxidized [NADPH-hemoprotein reductase] + acetone + 2 H2O (EC 1.14.14.141)
   enzyme: psoralen synthase [Ammi majus], encoded by CYP71AJ1 (Q6QNI4); inhibited by tetcyclacis, ketoconazole, carbon monoxide; located in endoplasmic reticulum lumen
3. psoralen + NADPH + oxygen + H+ => bergaptol + NADP+ + H2O
   enzyme: psoralen 5-monooxygenase, gene not recorded; activated by ancymidol (allosteric), tetcyclacis (allosteric); inhibited by carbon monoxide
4. S-adenosyl-L-methionine + bergaptol => H+ + bergapten + S-adenosyl-L-homocysteine (EC 2.1.1.69)
   enzyme: bergaptol O-methyltransferase, gene not recorded
   enzyme: bergaptol O-methyltransferase [Ammi majus], encoded by BMT
5. prenyl diphosphate + umbelliferone => diphosphate + demethylsuberosin (EC 2.5.1.139)
   enzyme: dimethylallyl diphosphate:umbelliferone dimethylallyltransferase, gene not recorded; cofactors: Mg2+

Genes (2): CYP71AJ1, BMT

This is the pathway linear furanocoumarin biosynthesis

Identifier: PWY-5365
Pathway class: Coumarins Biosynthesis
Expected taxonomic range: Magnoliopsida
